MNXR138349: Fe(III) reduction (ascorbate)

Reaction: L-dehydroascorbic acid (MNXM1108062) + 2 Fe(2+) (MNXM1370983) + H(+) (MNXM1) = 2 Fe(3+) (MNXM1370984) + L-ascorbate (MNXM727871)
Mass and charge balanced.
Compounds:
- L-dehydroascorbic acid (MNXM1108062; chebi:27956), C6H6O6, charge 0, SMILES O=C1O[C@H]([C@@H](O)CO)C(=O)C1=O
- Fe(2+) (MNXM1370983; chebi:29033), Fe, charge 2, SMILES [Fe+2]
- H(+) (MNXM1; mnx:PROTON), H, charge 1, SMILES [H+]
- Fe(3+) (MNXM1370984; chebi:29034), Fe, charge 3, SMILES [Fe+3]
- L-ascorbate (MNXM727871; chebi:38290), C6H7O6, charge -1, SMILES O=C1O[C@H]([C@@H](O)CO)C([O-])=C1O

The same reaction in each source database:
- BiGG FE3R2e (Fe(III) reduction (ascorbate)): 2 Fe2+ mitochondria + 2 H+ + Dehydroascorbate = L-Ascorbate + 2 Iron (Fe3+)
- BiGG FE3R2e_1 (Fe3+ Reduction (Ascorbate)): 2 Fe2+ mitochondria + H+ + Dehydroascorbate = L-Ascorbate + 2 Iron (Fe3+)
- VMH FE3R2e: L-ascorbate + 2 Fe3+ => h + dehydroascorbide(1-) + 2 Fe2+
